Organism: Homo sapiens

Regulation collected from pathway and interaction resources:
- AURKB (Aurora kinase B) acts on [this gene product] [PhosphoSite, iPTMnet; PMID 21397845]

Target: DIAPH2
Identifier: Q17R91